Reaction: H2O + 2 1-Pentanal <-> Pentanoate + 1-Pentanol (SABIO-RK)
MetaNetX Reaction: MNXR131650

Methanosarcina barkeri: formaldehyde dismutase (EC 1.2.98.1). Source: Purification and characterization of an alcohol:N,N-dimethyl-4-nitrosoaniline oxidoreductase from the methanogen Methanosarcina barkeri DSM 804 strain Fusaro (PMID 9342243).
  - H2O + 1-Pentanal => 1-Pentanol + Pentanoate; rate law Substrate inhibition; pH 7.5; Ki(1-Pentanal) 0.34 M, concentration(unknown compound) 0.005 mg/ml, concentration(1-Pentanal) 0 to 0.05 M, Km(1-Pentanal) 0.0067 M